Pyruvate carboxylase, mitochondrial (gene PC, UniProt P11498, HMDBP00019, locus 11q13.4-q13.5); also called PCB, Pyruvic carboxylase

Organism: Homo sapiens
EC: 6.4.1.1
Location: Mitochondrion matrix
General function: Involved in catalytic activity
Specific function: Pyruvate carboxylase catalyzes a 2-step reaction, involving the ATP-dependent carboxylation of the covalently attached biotin in the first step and the transfer of the carboxyl group to pyruvate in the second. Catalyzes in a tissue specific manner, the initial reactions of glucose (liver, kidney) and lipid (adipose tissue, liver, brain) synthesis from pyruvate.
Domains: HMGL-like (PF00682), Biotin_carb_C (PF02785), Biotin_lipoyl (PF00364), CPSase_L_chain (PF00289), CPSase_L_D2 (PF02786), PYC_OADA (PF02436)

Reactions:
reaction R00344 (experimental data)

Pathways:
2-ketoglutarate dehydrogenase complex deficiency (SMP00549); Alanine, aspartate and glutamate metabolism (map00250); Citrate cycle (TCA cycle) (map00020); Citric Acid Cycle (SMP00057); Congenital lactic acidosis (SMP00546); Fructose-1,6-diphosphatase deficiency (SMP00562); Fumarase deficiency (SMP00547); gluconeogenesis; Glutaminolysis and Cancer (SMP02298); Glycogen Storage Disease Type 1A (GSD1A) or Von Gierke Disease (SMP00374); Glycogenosis, Type IA. Von gierke disease (SMP00581); Glycogenosis, Type IB (SMP00573); Glycogenosis, Type IC (SMP00574); Glycolysis / Gluconeogenesis (map00010); Lactic Acidemia (SMP00313); Leigh Syndrome (SMP00196); Mitochondrial complex II deficiency (SMP00548); Phosphoenolpyruvate carboxykinase deficiency 1 (PEPCK1) (SMP00560); Primary hyperoxaluria II, PH2 (SMP00558); Primary Hyperoxaluria Type I (SMP00352); Pyruvate Carboxylase Deficiency (SMP00350); Pyruvate Decarboxylase E1 Component Deficiency (PDHE1 Deficiency) (SMP00334); Pyruvate Dehydrogenase Complex Deficiency (SMP00212); Pyruvate dehydrogenase deficiency (E2) (SMP00551); Pyruvate dehydrogenase deficiency (E3) (SMP00550); Pyruvate kinase deficiency (SMP00559); Pyruvate metabolism (map00620); Pyruvate metabolism (map00620); The oncogenic action of 2-hydroxyglutarate (SMP02291); The oncogenic action of D-2-hydroxyglutarate in  Hydroxygluaricaciduria (SMP02359); The Oncogenic Action of Fumarate (SMP02295); The oncogenic action of L-2-hydroxyglutarate in  Hydroxygluaricaciduria (SMP02358); The Oncogenic Action of Succinate (SMP02292); Transfer of Acetyl Groups into Mitochondria (SMP00466); Triosephosphate isomerase (SMP00563); Warburg Effect (SMP00654)

Associated metabolites:
Pyruvic acid (PMID 16505973, 16575559, 16740637, 16765071, 17008113); Oxalacetic acid; Manganese; Biotin (PMID 17008113, 17297119, 17659996, 17478118, 17316367); Adenosine triphosphate; Acetyl-CoA; Zinc; ADP; Phosphate; Hydrogen carbonate

Gene Ontology:
Biological process: small molecule metabolic process; gluconeogenesis; oxaloacetate metabolic process; lipid metabolic process; pyruvate metabolic process
Cellular component: mitochondrial inner membrane; mitochondrial matrix
Component: cell part; intracellular part; cytoplasm
Function: binding; catalytic activity; nucleoside binding; purine nucleoside binding; adenyl nucleotide binding; adenyl ribonucleotide binding; atp binding; ligase activity; vitamin binding; biotin binding; ligase activity, forming carbon-carbon bonds; pyruvate carboxylase activity
Molecular function: metal ion binding; ATP binding; biotin binding; biotin carboxylase activity; DNA binding; pyruvate carboxylase activity
Process: metabolic process; small molecule metabolic process; alcohol metabolic process; monosaccharide metabolic process; hexose metabolic process; glucose metabolic process; gluconeogenesis

References:
PMID 15489334, PMID 19608861, PMID 17924679, PMID 7918683, PMID 8048912, PMID 3555348, PMID 6548474, PMID 18297087, PMID 9585612, PMID 9585002, PMID 19306334